Pathway: protoporphyrin-IX biosynthesis
Organism: Leifsonia xyli subsp. xyli (strain CTCB07)

Class: Porphyrin-containing compound metabolism

Sub-pathway: 5-aminolevulinate from L-glutamyl-tRNA(Glu)
Step 1 of 2: Glutamyl-tRNA reductase, gene hemA (Lxx01050), UniProt Q6AHF6, EC 1.2.1.70
  (S)-4-amino-5-oxopentanoate + tRNA(Glu) + NADP(+) = L-glutamyl-tRNA(Glu) + NADPH + H(+) [RHEA:12344]
  Evidence for the pathway: by sequence model
Step 2 of 2: Glutamate-1-semialdehyde 2,1-aminomutase, gene hemL (Lxx01130), UniProt Q6AHE8, EC 5.4.3.8
  (S)-4-amino-5-oxopentanoate = 5-aminolevulinate [RHEA:14265]
  Cofactors: pyridoxal 5'-phosphate
  Location: Cytoplasm
  Evidence for the pathway: by sequence model

Sub-pathway: coproporphyrinogen-III from 5-aminolevulinate
Step 4 of 4: Uroporphyrinogen decarboxylase, gene hemE (Lxx01040), UniProt Q6AHF5, EC 4.1.1.37
  uroporphyrinogen III + 4 H(+) = coproporphyrinogen III + 4 CO2 [RHEA:19865]
  Location: Cytoplasm
  Evidence for the pathway: by sequence model
